Automatic matches of the figure's words to Homo sapiens gene names (unchecked): RNASE1, ACE2, NRP1

Caption: Hypothetical contribution of exRNA to virus infection and subsequent cardiovascular disease. Upon infection of the tissue (vascular endothelium) by (SARS-CoV-2) virus, DAMPS including exRNA are released from tissue cells (; ). Virus particles activate tissue and immune cells of the host to release inflammatory mediators, including exRNA, which in turn can induce vascular hyper-permeability in a VEGF-receptor-2-neuropilin-1 (NRP1)-dependent manner (). This allows virus particles to further invade particular tissue sites to disseminate their infection potential, including the liberation of cytokines (; ). A major docking site for SARS-Cov-2 is the endothelial cell-associated metalloproteinase ACE2, whose processing, carried out by ADAM17, could be triggered by exRNA to allow virus entry (; ). Together, these mostly hypothetical exRNA-mediated processes not only could provoke a robust cytokine release, associated with hyper-inflammation and cardiovascular disease. In addition, exRNA as a pro-thrombotic cofactor can further induce the intrinsic pathway of blood coagulation, resulting in the thrombotic phenotype of COVID-19 patients. As a general antagonist or potential therapeutic agent, RNase1 may inhibit or prevent the multiple actions of the damaging exRNA, associated with viral infections and their adverse side effects. For details please see text.
Paper: Extracellular RNA as a Versatile DAMP and Alarm Signal That Influences Leukocyte Recruitment in Inflammation and Infection. Klaus T. Preissner, et al. Front Cell Dev Biol. 2020;8:619221. PMC7775424, F5
Pathway figure: Hypothetical contribution of exRNA to virus infection and subsequent cardiovascular disease
